T-box(Cys) regulon
Bacillus licheniformis DSM 13, RegPrecise 3

Biological process: Amino acid metabolism
Effector: Cys-tRNA
Regulator family: RF00230
Regulog: T-box(Cys) - Bacillales
Regulator type: RNA regulatory element
Size: 2 genes in 1 operons
Method: comparative genomics reconstruction; positions are relative to the first gene's start codon

Regulated operons:
Operon cysE-cysS
  Element: ATAAATCGTTGACAG... at -300 (score 102.9)
  cysE (BLi00111): Serine acetyltransferase (EC 2.3.1.30)
  cysS (BLi00112): Cysteinyl-tRNA synthetase (EC 6.1.1.16)
